Reaction catalysed:
- arsenite + 2 Fe(III)-[cytochrome c] + H2O = arsenate + 2 Fe(II)-[cytochrome c] + 3 H(+)
Rhea reactions: arsenite + 2 Fe(III)-[cytochrome c] + H2O = arsenate + 2 Fe(II)-[cytochrome c] + 3 H(+) (RHEA:59484)

This is EC 1.20.2.1, arsenate reductase (cytochrome c).
Other names: arsenite oxidase
Class: Oxidoreductases (EC 1.-.-.-) > Acting on phosphorus or arsenic in donors (EC 1.20.-.-) > With a cytochrome as acceptor (EC 1.20.2.-)
Comments:
- Isolated from alpha-proteobacteria.
- Unlike EC 1.20.9.1 it does not use azurin as acceptor.
